U2AF1L4: pathway-derived functional interactions
Reactome functional interaction network. Organism: Homo sapiens.

U2AF1L4 acts on [catalysis, same complex, shared input] ACIN1, AQR, BCAS2, BUD13, BUD31, CCAR1, CDC40, CDC5L, CHERP, CRNKL1, CTNNBL1, CWC15, CWC22, CWC27, DDX42, DDX46, DHX15, DHX16, DNAJC8, EIF4A3, GPKOW, HSPA8, ISY1, MFAP1, NXF1, NXF2, NXT1, PHF5A, PLRG1, PNN, PPIE, PPIL1, PPP1R8, PRCC, PRPF19, PRPF38A, PUF60, RBM17, RBM22, RBM5, RBMX2, RNPS1, SAP18, SF3A1, SF3A2, SF3A3, SF3B1, SF3B2, SF3B3, SF3B4, SF3B5, SF3B6, SMNDC1, SNIP1, SNRPA1, SNRPB2, SNRPN, SNW1, TCERG1, U2SURP, UBL5, WBP4, XAB2, ZMAT2.
U2AF1L4 acts on [catalysis, shared input] CCDC12, PPIL2, PPIL3, RNF113A, ZNF830.
U2AF1L4 acts on and is acted on by [catalysis, same complex, shared input] PQBP1, SNRPB, SNRPD1, SNRPD2, SNRPD3, SNRPE, SNRPF, SNRPG, WBP11.
U2AF1L4 is acted on by [activation, shared input] AAAS, NDC1, NUP107, NUP133, NUP153, NUP155, NUP160, NUP188, NUP205, NUP210, NUP214, NUP35, NUP37, NUP42, NUP43, NUP50, NUP54, NUP58, NUP62, NUP85, NUP88, NUP93, NUP98, POM121, POM121C, RAE1, RANBP2, SEC13, SEH1L, TPR.
U2AF1L4 is acted on by [catalysis, same complex, shared input] CLP1, CPSF6, CPSF7, NUDT21, PCF11.
U2AF1L4 is functionally linked, without direction, to [same complex, shared input] ALYREF, CHTOP, DDX23, DDX39A, DDX39B, DDX5, DHX9, EFTUD2, FUS, GTF2F1, GTF2F2, HNRNPA1, HNRNPA2B1, HNRNPA3, HNRNPC, HNRNPD, HNRNPF, HNRNPH1, HNRNPH2, HNRNPK, HNRNPL, HNRNPM, HNRNPR, HNRNPU, HTATSF1, IK, LSM2, LSM3, LSM4, LSM5, LSM6, LSM7, LSM8, LUC7L3, MTREX, NCBP1, NCBP2, PCBP1, PCBP2, POLDIP3, POLR2A, POLR2B, POLR2C, POLR2D, POLR2E, POLR2F, POLR2G, POLR2H, POLR2I, POLR2J, POLR2K, POLR2L, PPIH, PRP4K, PRPF3, PRPF31, PRPF4, PRPF40A, PRPF6, PRPF8, PTBP1, RBM10, RBM25, RBM39, RBM42, RBM7, RBMX, SARNP, SART1, SF1, SMU1, SNRNP200, SNRNP27, SNRNP40, SNRNP70, SNRPA, SNRPC, SNU13, SRRM1, SRRM2, SRRT, SRSF1, SRSF10, SRSF11, SRSF12, SRSF2, SRSF3, SRSF4, SRSF5, SRSF6, SRSF7, SRSF8, SRSF9, SUGP1, THOC1, THOC2, THOC3, THOC5, THOC6, THOC7, TRA2B, TXNL4A, USP39, YBX1, ZC3H11A.
U2AF1L4 is functionally linked, without direction, to [same complex] CASC3, CD2BP2, CPSF1, CPSF2, CPSF3, CPSF4, CSTF1, CSTF2, CSTF2T, CSTF3, CWC25, DHX38, ELAVL1, ELAVL2, FIP1L1, HNRNPA0, HNRNPUL1, MAGOH, MAGOHB, PABPN1, PAPOLA, RBM8A, SLU7, SYMPK, U2AF2, UPF3B, WDR33.